arsenate detoxification

Organism: Saccharomyces cerevisiae S288C
Source: YeastCyc 27.5

Steps:
1. arsenate + glutathione + a reduced glutaredoxin + 2 H+ => arsenous acid + a [glutaredoxin]-glutathione disulfide + H2O (EC 1.20.4.1; RXN-982)
   enzyme: cytoplasmic arsenate reductase, encoded by ARR2 (YPR200C); inhibited by arsenite; evidence: experimental, PMID 10801893, 9812373
2. arsenous acid + 3 glutathione => arsenic triglutathione + 3 H2O (RXN-21019; spontaneous)
3. arsenic triglutathione [in] + ATP [in] + H2O [in] => arsenic triglutathione [out] + ADP [in] + phosphate [in] + H+ [in] (EC 7.6.2; RXN3O-9963; location: vacuolar membrane)
   no enzyme is linked to this step in the database
4. arsenous acid <=> arsenite + H+ (RXN-22315; spontaneous)
   follows step 1
5. H+ [out] + arsenite [in] => H+ [in] + arsenite [out] (TRANS-RXN0-264; location: plasma membrane (sensu Fungi))
   enzyme: arsenite/antimonite:H+ antiporter, encoded by ARR3 (YPR201W); evidence: experimental, PMID 21447319

Genes (2): ARR2, ARR3

Identifier: PWY-4621-1
Pathway class: Arsenate Detoxification
Linked pathways: arsenate -> arsenate [out] + H+ [out] => H+ [in] + arsenate [in]
Evidence: experimental
References: PMID 10220408

Summary:
General Background

Although the jury is still out as to whether Napoleon Bonaparte died of arsenic poisoning or cancer [PMID 367316, 6750413], it is agreed by all that arsenic is a potent toxicant. Indeed, the results of exposure to high arsenic concentration in drinking water in West Bengal, India, and Bangladesh are considered by some to be the worst public health disasters in recent history [PMID 15276412]. The form of arsenic influences the type and severity of toxicity. Arsenate (AsV) is a structural analog of phosphate, and inhibits phosphorylation processes. For example, ADP-arsenate spontaneously hydrolyzes, resulting in uncoupling of oxidative phosphorylation [PMID 518594], while arsenite (AsIII) has a very high affinity for thiol groups, and thus binds to and inhibits many key enzymes that have thiol groups in their active sites. In addition, inorganic arsenic is a potent carcinogen [PMID 12505313].

Arsenate enters the cell via the phosphate transport systems, such as the Escherichia coli PitA and Pst systems. Both prokaryotes and eukaryotes reduce intracellular arsenate to arsenite. However, whereas prokaryotes can pump arsenite out of the cell by using a dedicated pump, multicellular organisms require other means of getting rid of the metal. Certain mammals, including humans, continue by methylating the arsenite to several methylated forms. Those are oxidized non-enzymatically to methylated As(V) forms that are considerably less toxic, and are excreted from the organism in the urine (see arsenic detoxification (mammals)).

About This Pathway

Most microorganisms are able to detoxify arsenic species by pumping them out of the cell. This cytoplasmic detoxification system involves the arsC-encoded cytoplasmic arsenate reductase, which reduces arsenate to arsenite, and an efficient arsenite efflux pump consisting of a two-component ATPase complex. e [PMID 12165430].

ArsC cytoplasmic arsenate reductases are found widely in microbes [PMID 15691908]. Several different clades of microbial ArsC proteins have been described. Some share no sequence similarity, indicating parallel evolution.

The eukaryotic cytoplasmic arsenate reductase of Saccharomyces cerevisiae is glutaredoxin- and glutathione-dependent, just like ArsC enzymes of Gram-negative bacteria, even though it shares no sequence homology with them. The yeast gene is named ARR2 rather than arsC.

Saccharomyces cerevisiae has two independent transport systems for the removal of arsenite from the cytosol. ARR3 is a plasma membrane transporter that confers resistance to arsenite, presumably by arsenite extrusion from the cells. YCF1, a member of the ABC transporter superfamily, catalyzes the ATP-driven uptake of As(III) into the vacuole, also producing resistance to arsenite. Vacuolar accumulation requires a reductant such as glutathione, suggesting that the substrate is the glutathione conjugate, arsenic triglutathione [PMID 10220408].
